Mapk6 (MGI:MGI:1354946)
GO-CAM causal activity model. Organism: Mus musculus.

Annotated activities:
- Mapk6 acts causally upstream of or within positive regulation of dendritic spine development (occurs in hippocampal neuron) [genetic interaction: PMID 22508986]
- Mapk6 has protein binding; input Septin7 [physical interaction: PMID 22508986]
- Mapk6 has protein binding; input Mapkapk5 [physical interaction: PMID 15538386]
- Mapk6 has protein kinase activity; input Cdc42ep2 [direct assay: PMID 22508986]
- Mapk6 has protein kinase activity; input Cdc42ep3 [direct assay: PMID 22508986]
Other statements:
- Mapk6 (located in cytoplasm) [direct assay: PMID 15538386]
- Mapk6 (located in septin cytoskeleton) [direct assay: PMID 22508986]
- Mapk6 (part of protein-containing complex) [direct assay: PMID 22508986]